Organism: Homo sapiens
Source: PhosphoSitePlus regulatory sites

Modified sites with a known effect (1):
- S18 phosphorylation: TPLHRRAsTPLPLSP | function: activity, induced; molecular association, regulation | protein binding: 14-3-3 beta (induced); CACNA1C (disrupted) | PMID 22076634

Protein: REM1 (RRAD and GEM like GTPase 1)
Protein type: G protein; G protein, monomeric; G protein, monomeric, RGK
UniProt: O75628
